Category: Mesothelioma cells
Organism: Homo sapiens
Source: Exocarta, tissue

Members (29):
1. ACTB, ACTN4, ANXA1, ANXA2, ANXA5, ANXA6, CD63, CNP, CNTLN, DSP, EDIL3, ENO1, EZR, FN1, FSCN1, GAPDH, HLA-E, HSP90AA1, HSP90AB1, HSPA1A, HSPA8, ITGA3, KIF15, MAP7, MSN, MYH9, PKM, PLVAP, TUBB4A